A compound

[Properties]
* Formula: NaCN
* Exact mass: 48.9928
* Mol weight: 49.01

The compound described above: Sodium cyanide
KEGG compound C18673

[Cross-references]
* CAS: 143-33-9
* PubChem: 124489347
* ChEBI: 33192
